Compound: Arg-vasopressin
KEGG compound C13662
Also called: Argipressin; 8-L-Arginine vasopressin; AVP; ADH

## Properties
Formula: C46H65N15O12S2
Exact mass: 1083.4379
Mol weight: 1084.24
Sequence: Cys Tyr Phe Gln Asn Cys Pro Arg Gly-NH2 (Disulfide bridge: 1-6)
Type: Peptide
Organism: Homo sapiens

## Classification
Compounds with biological roles > Hormones and transmitters > Peptide hormones > Arginine vasopressin
Bioactive peptides > Pituitary hormones > Posterior pituitary hormone

## Comment
Same as: D00101

## Cross-references
CAS: 113-79-1
PubChem: 854003
ChEBI: 34543
J-GLOBAL: J1.025A
